MNXR132594: trypanothione synthase

Reaction: glutathionylspermidine (MNXM1371114) + Enzyme-Glutathione complex (MNXM163371) = Enzyme-Glutathione-Glutathionylspermidine complex (MNXM163804)
Not balanced or not checked.
Compounds:
- glutathionylspermidine (MNXM1371114; chebi:57835), C17H36N6O5S, charge 2, SMILES [NH3+]CCCC[NH2+]CCCNC(=O)CNC(=O)[C@H](CS)NC(=O)CC[C@H]([NH3+])C(=O)[O-]
- Enzyme-Glutathione complex (MNXM163371; sabiorkM:29810)
- Enzyme-Glutathione-Glutathionylspermidine complex (MNXM163804; sabiorkM:29799)
EC numbers: 6.3.1.9 (trypanothione synthase)

The same reaction in each source database:
- SABIO-RK 14066: Glutathionylspermidine + Enzyme-Glutathione complex = Enzyme-Glutathione-Glutathionylspermidine complex
